MNXR206268: reaction in the MetaNetX namespace

Reaction: 1-Docosapentenoylglycerophosphocholine (Delta 7, 10, 13, 16, 19), Sn1-Lpc (22:5)-W3 (MNXM1560712) [side 1] + H(+) (MNXM1) [side 2] + ADP (MNXM40333) [side 2] + phosphate (MNXM9) [side 2] = 1-Docosapentenoylglycerophosphocholine (Delta 7, 10, 13, 16, 19), Sn1-Lpc (22:5)-W3 (MNXM1560712) [side 2] + ATP (MNXM3) [side 2] + H2O (WATER) [side 2]
Mass and charge balanced. Transport between compartments.

The same reaction in each source database:
- VMH PCHOLN225_HSABCt: Water [cytosol] + ATP [cytosol] + 1-Docosapentenoylglycerophosphocholine (Delta 7, 10, 13, 16, 19), Sn1-Lpc (22:5)-W3 [cytosol] => h [cytosol] + ADP [cytosol] + hydrogenphosphate [cytosol] + 1-Docosapentenoylglycerophosphocholine (Delta 7, 10, 13, 16, 19), Sn1-Lpc (22:5)-W3 [extracellular]
